One subsystem of OptFlux repository model iAK692, a genome-scale metabolic model of an organism that the file does not name: 8 reactions and 26 genes.

reaction | equation | compartment | EC | gene rule | PMID
SP0398 | sn-glycerol-3-phosphate + ubiquinone-8 + 2 H+ → dihydroxy-acetone-phosphate + ubiquinol-8 | cytosol | 1.1.99.5 | SPLC1_S080750 | -
SP0474 | oxidized thioredoxin + NADPH + H+ → reduced thioredoxin + NADP+ | cytosol | 1.8.1.9 | SPLC1_S360430 | -
SP0475 | ubiquinone-8 + succinate → ubiquinol-8 + fumarate | cytosol | 1.3.99.1 | SPLC1_S500900 or SPLC1_S510790 | -
SP0476 | ubiquinone-8 + FADH2 ⇌ ubiquinol-8 + FAD | cytosol | 1.3.99.1 | SPLC1_S500900 or SPLC1_S510790 | - Closed in the default model.
SP0477 | ubiquinone-8 + NADH + H+ → ubiquinol-8 + NAD+ | cytosol | 1.6.5.3 | SPLC1_S220110 or SPLC1_S300750 or SPLC1_S300770 or SPLC1_S300790 or SPLC1_S300800 or SPLC1_S540600 or SPLC1_S511380 or SPLC1_S011230 or SPLC1_S430080 or SPLC1_S081870 or SPLC1_S081880 or SPLC1_S203670 or SPLC1_S203680 or SPLC1_S220120 or SPLC1_S540580 or SPLC1_S170820 or SPLC1_S430070 or SPLC1_S430090 | -
SP0478 | ubiquinone-8 + D-lactate → ubiquinol-8 + pyruvate | cytosol | 1.1.2.4 | SPLC1_S033640 or SPLC1_S102930 or SPLC1_S203790 | -
SP0479 | ATP + phosphate ⇌ ADP + diphosphate | cytosol | 2.7.4.1 | SPLC1_S010900 | -
SP0480 | ATP + diphosphate ⇌ ADP + triphosphate | cytosol | 2.7.4.1 | SPLC1_S010900 | -

Genes: SPLC1_S080750, SPLC1_S360430, SPLC1_S500900, SPLC1_S510790, SPLC1_S220110, SPLC1_S300750, SPLC1_S300770, SPLC1_S300790, SPLC1_S300800, SPLC1_S540600, SPLC1_S511380, SPLC1_S011230, SPLC1_S430080, SPLC1_S081870, SPLC1_S081880, SPLC1_S203670, SPLC1_S203680, SPLC1_S220120, SPLC1_S540580, SPLC1_S170820, SPLC1_S430070, SPLC1_S430090, SPLC1_S033640, SPLC1_S102930, SPLC1_S203790, SPLC1_S010900

Subsystem: Oxidative Phosphorylation